By decreasing EGFR activation, curcumin may counteract ATZ’s stimulation of cellular proliferation
Curcumin as an antidote to atrazine on estrogen homeostasis and beyond: mechanistic insights from a targeted literature review. Patrick J. Wright, et al. Front Endocrinol (Lausanne). 2025;16(NA). PMC12325079, F4

By decreasing EGFR activation, curcumin may counteract ATZ’s stimulation of cellular proliferation. (A) ATZ may promote the growth of breast cancer cells via the estrogen-independent EGF signaling pathway. (B) Curcumin may reduce ATZ’s stimulation of EGF signaling by inhibiting EGFR activation

Text mining of the figure suggests these Homo sapiens genes: EGFR, STAT3, BAD
